MNXR161671: Phospholipid: diacylglycerol acyltransferase (14:0/20:5(5Z,8Z,11Z,14Z,17Z)/16:1(9Z))

Reaction: 1,2-Diacyl-sn-glycerol(14:0/20:5(5Z,8Z,11Z,14Z,17Z)) + Phosphatidylethanolamine(18:1(9Z)/16:1(9Z)) = Triacylglycerol (14:0/20:5(5Z,8Z,11Z,14Z,17Z)/16:1(9Z)) + 1-Oleoylglycerophosphoethanolamine (Delta 9)
Not balanced or not checked.

The same reaction in each source database:
- BiGG PLDAGAT_MYRS_EPA_HDE_PE_13_c (Phospholipid: diacylglycerol acyltransferase (14:0/20:5(5Z,8Z,11Z,14Z,17Z)/16:1(9Z))): 1-Acyl-sn-glycero-3-phosphoethanolamine (n-C18:1) + Triacylglycerol (14:0/20:5(5Z,8Z,11Z,14Z,17Z)/16:1(9Z)) = 1,2-Diacyl-sn-glycerol(14:0/20:5(5Z,8Z,11Z,14Z,17Z)) + Phosphatidylethanolamine(18:1(9Z)/16:1(9Z))
